MNXR143012: KDO(2)-lipid IV(B) exchange

Reaction: alpha-Kdo-(2->4)-alpha-Kdo-(2->6)-lipid IVB [side 1] = alpha-Kdo-(2->4)-alpha-Kdo-(2->6)-lipid IVB [side 2]
Mass and charge balanced. Transport between compartments.
Compounds:
- alpha-Kdo-(2->4)-alpha-Kdo-(2->6)-lipid IVB (MNXM58987; metacycM:CPD-3861), C100H178N2O38P2, charge -6, SMILES CCCCCCCCCCCCCCCC(=O)O[C@H](CCCCCCCCCCC)CC(=O)N[C@H]1[C@@H](OP(=O)([O-])[O-])O[C@H](CO[C@@H]2O[C@H](CO[C@]3(C(=O)[O-])C[C@@H](O[C@]4(C(=O)[O-])C[C@@H](O)[C@@H](O)[C@@H]([C@H](O)CO)O4)[C@@H](O)[C@@H]([C@H](O)CO)O3)[C@@H](OP(=O)([O-])[O-])[C@H](OC(=O)C[C@H](O)CCCCCCCCCCC)[C@H]2NC(=O)C[C@H](O)CCCCCCCCCCC)[C@@H](O)[C@@H]1OC(=O)C[C@H](O)CCCCCCCCCCC

The same reaction in each source database:
- BiGG EX_kdo2lipid4b_e (KDO(2)-lipid IV(B) exchange): KDO(2)-lipid IV(B) [model boundary] = KDO(2)-lipid IV(B) [extracellular]
